Relations of Homo sapiens CHCHD7 in Comparative Toxicogenomics Database, through Pathway Commons
Pathway Commons computed the links between genes from records about chemicals. Many just mean that two genes share a chemical or a treatment in the cited papers.

CHCHD7 has its expression controlled by NOG [PMID 27188386]; PPARA [PMID 19710929].
CHCHD7 is affected by Arsenic Trioxide [PMID 20458559]; CGP 52608 [PMID 28238834]; CH-223191 [PMID 28655636]; Licochalcone B [PMID 33647349]; Resveratrol [PMID 23557933]; acrolein [PMID 32699268]; alpha-pinene [PMID 32699268]; aristolochic acid A [PMID 33212167]; benzo[a]pyrene [PMID 27901495]; benzo[a]pyrene diol epoxide I [PMID 19150397]; bisphenol A [PMID 25047013, 25181051, 29275510, 38074096]; butanal [PMID 26079696]; cadmium sulfate [PMID 12064557]; cisplatin [PMID 19561079, 27392435]; copper(II) sulfate [PMID 19549813]; cyclosporin A [PMID 25562108]; dexamethasone [PMID 25047013]; dicrotophos [PMID 28302478]; dorsomorphin [PMID 27188386]; doxorubicin [PMID 29803840]; formaldehyde [PMID 23649840]; ozone [PMID 32699268]; paracetamol [PMID 21420995, 33387578]; pirinixic acid [PMID 19710929]; silicon dioxide [PMID 25351596].
CHCHD7 is affected by sunitinib [PMID 31533062]; trichostatin A [PMID 24935251]; urethane [PMID 28818685]; valproic acid [PMID 23179753, 25979313, 26272509, 27188386, 28001369, 29154799]; volatile organic compound [PMID 32699268].
CHCHD7 is in a complex with RORA.